Drug: Lopinavir and ritonavir
KEGG drug D02498
Also called: Kaletra (TN)

[Properties]
Formula: C37H48N6O5S2. C37H48N4O5
Exact mass: 1348.6752
Mol weight: 1349.75
Component: Lopinavir, Ritnavir

[Efficacy]
Antiviral

[Diseases]
HIV-1 infection

[Targets]
HIV protease

[Pathways of the targets]
Viral genome structure (ko03230)
Viral life cycle - HIV-1 (ko03250)

[Metabolism]
Enzyme: CYP3A

[Interactions]
CYP inhibition: CYP3A

[Class]
Antiviral
DG03107  Anti-HIV agent
DG01647  HIV protease inhibitor
Metabolizing enzyme substrate
DG01633  CYP3A/CYP3A4 substrate
Metabolizing enzyme inhibitor
DG02852  CYP3A/CYP3A4 inhibitor

[Classification]
Anatomical Therapeutic Chemical (ATC) classification > J ANTIINFECTIVES FOR SYSTEMIC USE > J05 ANTIVIRALS FOR SYSTEMIC USE > J05A DIRECT ACTING ANTIVIRALS > J05AR Antivirals for treatment of HIV infections, combinations > J05AR10 Lopinavir and ritonavir
USP drug classification > Antivirals > Anti-HIV Combinations > Lopinavir/ Ritonavir
Therapeutic category of drugs in Japan > 6  Agents against pathologic organisms and parasites > 62  Chemotherapeutics > 625  Antivirals > 6250  Antivirals
Drug groups > Antiviral > DG03107  Anti-HIV agent > DG01647  HIV protease inhibitor
Drug groups > Metabolizing enzyme substrate > DG01633  CYP3A/CYP3A4 substrate
Drug groups > Metabolizing enzyme inhibitor > DG02852  CYP3A/CYP3A4 inhibitor
Drug classes > Antiviral > DG03107  Anti-HIV agent
Antimicrobials > Antivirals > Polyprotein cleavage inhibitor > HIV protease inhibitor
Antimicrobials abbreviations > Antivirals > Polyprotein cleavage inhibitor > HIV protease inhibitor
New drug approvals in the USA [br08319.html] > New molecular entities and new therapeutic biological products
New drug approvals in Europe [br08329.html] > European public assessment reports (EPAR) authorised medicine
New drug approvals in Japan [br08318.html] > Drugs with new active ingredients
New drug approvals in the USA, Europe and Japan [br08328.html] > Approval dates by FDA, EMA and PMDA
Drug metabolizing enzymes and transporters [br08309.html] > Drug metabolizing enzymes

[Comment]
Therapeutic category: 6250
ATC code: J05AR10
Product: D02498<JP/US>

[Cross-references]
CAS: 369372-47-4
PubChem: 17396672
LigandBox: D02498
